RHEA:27710: inosine kinase

Enzyme classification: EC 2.7.1.73, inosine kinase
Equation: guanosine + ATP = GMP + ADP + H(+)
Left side:
- guanosine: CHEBI:16750; formula C10H13N5O5, charge 0; SMILES Nc1nc2c(ncn2[C@@H]2O[C@H](CO)[C@@H](O)[C@H]2O)c(=O)[nH]1
- ATP [ATP(4−)]: CHEBI:30616; formula C10H12N5O13P3, charge -4; SMILES Nc1ncnc2c1ncn2[C@@H]1O[C@H](COP(=O)([O-])OP(=O)([O-])OP(=O)([O-])[O-])[C@@H](O)[C@H]1O
Right side:
- GMP [guanosine 5'-monophosphate(2−)]: CHEBI:58115; formula C10H12N5O8P, charge -2; SMILES Nc1nc2c(ncn2[C@@H]2O[C@H](COP(=O)([O-])[O-])[C@@H](O)[C@H]2O)c(=O)[nH]1
- ADP [ADP(3−)]: CHEBI:456216; formula C10H12N5O10P2, charge -3; SMILES Nc1ncnc2c1ncn2[C@@H]1O[C@H](COP(=O)([O-])OP(=O)([O-])[O-])[C@@H](O)[C@H]1O
- H(+) [hydron]: CHEBI:15378; formula H, charge 1; SMILES [H+]
Reaction SMILES (left to right): NC1=NC2=C(N=CN2[C@@H]2O[C@H](CO)[C@@H](O)[C@H]2O)C(=O)N1.NC1=NC=NC2=C1N=CN2[C@@H]1O[C@H](COP(=O)([O-])OP(=O)([O-])OP(=O)([O-])[O-])[C@@H](O)[C@H]1O>>NC1=NC2=C(N=CN2[C@@H]2O[C@H](COP(=O)([O-])[O-])[C@@H](O)[C@H]2O)C(=O)N1.NC1=NC=NC2=C1N=CN2[C@@H]1O[C@H](COP(=O)([O-])OP(=O)([O-])[O-])[C@@H](O)[C@H]1O.[H+]
Status: approved, chemically balanced.
Gene Ontology function: GO:0106366 guanosine kinase activity
Cross-references: EcoCyc GUANOSINEKIN-RXN; MetaCyc GUANOSINEKIN-RXN; KEGG R01228

Enzymes curated in Swiss-Prot (6 proteins, 6 organisms):
- Escherichia coli (strain K12): gsk, Guanosine-inosine kinase (P0AEW6; physiological direction left-to-right; experimental; PMID:10879466, PMID:7665468)
- Exiguobacterium acetylicum (Brevibacterium acetylicum): gsk, Guanosine-inosine kinase (O24767; physiological direction left-to-right; experimental; PMID:11129609, PMID:9357959)
- Methanocaldococcus jannaschii (strain ATCC 43067 / DSM 2661 / JAL-1 / JCM 10045 / NBRC 100440) (Methanococcus jannaschii): MJ0406, Nucleoside kinase (Q57849; experimental; PMID:17021658)
- Thermoplasma acidophilum (strain ATCC 25905 / DSM 1728 / JCM 9062 / NBRC 15155 / AMRC-C165): Ta0880, Nucleoside kinase (Q9HJT3; experimental; PMID:23161756)
- Escherichia coli O157:H7: gsk, Guanosine-inosine kinase (P0AEW8; by sequence model)
- Escherichia coli O6:H1 (strain CFT073 / ATCC 700928 / UPEC): gsk, Guanosine-inosine kinase (P0AEW7; by sequence model)

Literature: PMID:17021658
